Curated chemical-gene interactions, Comparative Toxicogenomics Database
Organism: Mus musculus

The compound results in decreased expression of protein:
- Cebpa, Fabp4, Lipe, Pparg, Ppargc1a, Srebf1 (PMID 33567534)

Interactions in context:
- the compound inhibits the reaction [POMC protein alternative form results in increased phosphorylation of CREB1 protein] (PMID 30231594)
- the compound inhibits the reaction [POMC protein alternative form results in increased expression of MITF protein] (PMID 30231594)
- the compound inhibits the reaction [POMC protein alternative form results in increased expression of TYR protein] (PMID 30231594)

Effects on cell and tissue processes:
- the compound results in decreased lipid storage, in 3T3-L1 Cells (PMID 33567534)
- the compound inhibits the reaction [POMC protein alternative form results in increased positive regulation of melanin biosynthetic process], in Cell Line, Tumor (PMID 30231594)

Compound: loliolide (MeSH C030425)
